EC 1.14.14.9: 4-hydroxyphenylacetate 3-monooxygenase

Other names: 4 HPA 3-hydroxylase; 4-hydroxyphenylacetic acid-3-hydroxylase; p-hydroxyphenylacetate 3-hydroxylase
Class: Oxidoreductases (EC 1.-.-.-) > Acting on paired donors, with incorporation or reduction of molecular oxygen. The oxygen incorporated need not be derived from O2 (EC 1.14.-.-) > With reduced flavin or flavoprotein as one donor, and incorporation of one atom of oxygen (EC 1.14.14.-)
Reaction catalysed:
- 4-hydroxyphenylacetate + FADH2 + O2 = 3,4-dihydroxyphenylacetate + FAD + H2O + H(+)
Rhea reactions: 4-hydroxyphenylacetate + FADH2 + O2 = 3,4-dihydroxyphenylacetate + FAD + H2O + H(+) (RHEA:30595)
Comments:
- The enzyme from Escherichia coli attacks a broad spectrum of phenolic compounds.
- The enzyme uses FADH2 as a substrate rather than a cofactor.
- FADH2 is provided by EC 1.5.1.36.
- Formerly EC 1.14.13.3.
Pathways recorded on its proteins:
- Aromatic compound metabolism; 4-hydroxyphenylacetate degradation; pyruvate and succinate semialdehyde from 4-hydroxyphenylacetate (7)

Swiss-Prot proteins (8 in 8 organisms):
- Acinetobacter baumannii: C2-hpah (Q6Q272)
- Bacillus subtilis (strain 168): yoaI (C0SPC0)
- Escherichia coli: hpaB (Q57160)
- Geobacillus sp. (strain PA-9): hpaH (Q4L1M7)
- Geobacillus thermodenitrificans (strain NG80-2): hpaH (A4IT51)
- Klebsiella oxytoca: hpaB (Q48440)
- Pseudomonas aeruginosa (strain ATCC 15692 / DSM 22644 / CIP 104116 / JCM 14847 / LMG 12228 / 1C / PRS 101 / PAO1): hpaB (Q9HWT7)
- Thermus thermophilus (strain ATCC 27634 / DSM 579 / HB8): TTHA0960 (Q5SJP8)
